lpxP, palmitoleoyl-acyl carrier protein (ACP)-dependent acyltransferase (Escherichia coli K-12)

Lipid-related gene in the LIPID MAPS Proteome Database (LMP007732). Gene ID 946847. UniProt P0ACV2.

Synonyms: ECK2374; JW2375; ddg
Summary: None